PHKG2
Organism: Homo sapiens
Identifier: P15735
Protein name: Phosphorylase b kinase gamma catalytic chain, liver/testis isoform

Regulation collected from pathway and interaction resources:
- PHKA2 (Phosphorylase b kinase regulatory subunit alpha, liver isoform) inhibits PHKG2 [HINT, HuRI, IntAct, SIGNOR; PMID 26496610, 32707033, 33961781, 35271311, 32296183, 10487978]
- PHKA1 (Phosphorylase b kinase regulatory subunit alpha, skeletal muscle isoform) inhibits PHKG2 [HINT, SIGNOR; PMID 32707033, 33961781, 35271311, 10487978]
- PHKG1 (Phosphorylase b kinase gamma catalytic chain, skeletal muscle/heart isoform) acts on PHKG2 [HPRD, PhosphoPoint; PMID 9362479]
- Signalling regulators without a cited paper, each inhibits PHKG2: PPP1CA, PPP1CB, PPP1CC, PPP1R3A, PPP1R3B, PPP1R3C, PPP1R3D [Wang]
- AR (Androgen receptor) regulates transcription of PHKG2 [HTRIdb; PMID 20610535]
- Small molecules without a cited paper, each acts on PHKG2: 123631 [CancerDrugsDB]
- Binding partners, no direction known: CALM3 [HINT, Wang; PMID 33961781, 35271311]

Intercellular roles and location: intracellular, receptor, transmembrane
SIGNOR pathways: Glycogenolysis